A KEGG ortholog group

Functional classification:
- KEGG Orthology (KO) > Brite Hierarchies > Protein families: metabolism > Protein kinases
- Enzymes > 2. Transferases > 2.7  Transferring phosphorus-containing groups > 2.7.11  Protein-serine/threonine kinases > 2.7.11.1  non-specific serine/threonine protein kinase
- Protein kinases > Serine/threonine kinases: Other > NKF4 family

Name of this ortholog: serine/threonine-protein kinase PDIK1L
KEGG ortholog K17539
Symbol: PDIK1L, CLIK1L
EC: 2.7.11.1

Genes in model organisms:
- Homo sapiens (human): PDIK1L
- Mus musculus (house mouse): Pdik1l
- Rattus norvegicus (rat): Pdik1l
- Danio rerio (zebrafish): pdik1l

References:
- Guo L et al. Molecular cloning and characterization of a novel human kinase gene, PDIK1L. J Genet 82:27-32 (2003) doi:10.1007/BF02715878
